yybP-ykoY regulon
Phenylobacterium zucineum HLK1, RegPrecise 3

Regulator family: RF00080
Regulog: yybP-ykoY - Caulobacterales
Regulator type: RNA regulatory element
Size: 1 genes in 1 operons
Method: comparative genomics reconstruction; positions are relative to the first gene's start codon

Regulated operons:
Operon COG2119
  Element: GCGGGCCTTCTACGG... at -193 (score 33.4)
  COG2119 (PHZ_c1810): Probable transmembrane protein
